Type: protein
Organism: Homo sapiens

Curated causal relations that act on it:
PRKD1 (Serine/threonine-protein kinase D1) up-regulates the activity of [this protein] by phosphorylation at Ser448 (QALAKQGsLYHEMAI).
  Evidence (PMID 22228765; Phosphosite positions are derived from Figure 2): Here, we show that [this protein], an effector of RhoA GTPase, is a novel substrate of PKD. We identified Ser-435 in [this protein] as the potential site targeted by PKD in vivo. Expression of a phosphomimetic S435E [this protein] mutant resulted in an increase of endogenous active RhoA GTPase levels. Phosphorylation of [this protein] by PKD2 modulates the anchoring of the RhoA in the plasma membrane.

Regulated entity: RTKN
Identifier: Q9BST9
Protein name: Rhotekin